# The Synthetic Pillar Arene Backbone Tubular Peptide (PAB-TP) Family (TC 1.D.75)

Transporter Classification Database family. Class 1: Channels/Pores; subclass 1.D: Non-Ribosomally Synthesized Channels.

A series of tubular molecules with different lengths have been synthesized by attaching Trp-incorporated peptides to the pillar[5]arene backbone (Zhang et al. 2017). The tubular molecules are able to insert into the lipid bilayer to form unimolecular transmembrane channels. One of the channels has been shown to specifically insert into the bilayer of Gram-positive bacteria, but cannot insert into the membranes of mammalian rat erythrocytes even at the high concentration of 100 mum. As a result of this high selectivity, the channel exhibits efficient antimicrobial activity for the Gram-positive bacteria but low hemolytic toxicity for mammalian erythrocytes (Zhang et al. 2017).